Pathway figure: Microsynteny of genes related to morphological development, and gene expression patterns in the ascorbic acid metabolic pathway of S
Paper: Polyploid Genome Assembly Provides Insights into Morphological Development and Ascorbic Acid Accumulation of Sauropus androgynus. Fagang Xia, et al. Int J Mol Sci. 2024 Jan;25(1). PMC10778994, F4
Possible Homo sapiens genes, matched automatically to the figure's text: CAD, DFFB, ACOD1, BGN, GPI, PGPEP1, MPI, PMM2, TMEM11, NT5C2, ACSL1, MB, GLUD1, UGDH, H6PD, CRYL1, APEX1, RSAD2

Caption: Microsynteny of genes related to morphological development, and gene expression patterns in the ascorbic acid metabolic pathway of S. androgynus. (A) Microsynteny of genes related to morphological development in S. androgynus and P. cochinchinensis. From the top to the bottom are the microsynteny patterns of lignin synthesis, phloem development, and photosynthesis. (B) Gene expression patterns in the ascorbic acid metabolic pathway of S. androgynus. The heatmaps in each row correspond to one gene, which refers to a leaf, stem and flower from left to right, respectively, and its expression level is quantified by log2 (FPKM + 0.001). Abbreviations: PGI: glucose-6-phosphate isomerase, PMI: mannose-6-phosphate isomerase, PMM: phosphomannomutase, GMP: GDP-D-mannose pyrophosphorylase, GME: GDP-D-mannose-3,5-epimerase, GGP: GDP-L-galactose phosphorylase, GPP: L-galactose-1-phosphate phosphatase, GDH: L-galactose dehydrogenase, GLDH: L-galactono-1,4-lactone dehydrogenase, APX: L-ascorbate peroxidase, AO: L-ascorbate oxidase, MDHAR: monodehydroascorbate reductase, DHAR: dehydroascorbate reductase
